SynGO synapse annotation of RAP2A
Organism: Homo sapiens
Type: Gene Ontology causal activity model
Rationale: Over-expressed GFP-tagged Rap2 in acute rat hippocampal slices is localized to dendrites and spines (Fig.1). The use of constitute-active (ca) and a dominant-negative (dn) mutants of Rap2 indicate that Rap2 activity enhances synaptic depression (50% depressed AMPA-receptor-mediated responses in the Rap2(ca) mutant (Fig. C2), and potentiated AMPA responses in the Rap2(dn) mutant (Fig. 2 A, B)). Rap2 activity further induces synaptic depotentiation which prevents the induction of LTP (Fig. 5) by mediating signalling that ultimately leads to the removal of synaptic GluR1- and GluR2L-containing AMPA receptors (Fig. 6). 19/01/2021 Dnyanada: Rap2 mutant constructs, including the constitutively active mutant (G12→E), dominant-negative mutant (S17→N), and null/dead mutant (F39→S) were generated as described in Machida et al., 2004. Literal: cDNA fragment encoding amino acids 1-168 of human Rap2A was subcloned into plasmid pBTM116 to yield pBTM116-Rap2A. P10114 (RAP2A_HUMAN) was chosen based on this.. Experimental description: Rap2 mutant constructs, including the constitutively active mutant (G12→E), dominant-negative mutant (S17→N), and null/dead mutant (F39→S; Machida et al., 2004), were generated using Quick Change Site-Directed mutagenesis kit (Stratagene, La Jolla, CA). Machida et al., 2004: A cDNA fragment encoding amino acids 1-168 of human Rap2A was subcloned into plasmid pBTM116 to yield pBTM116-Rap2A.
Gene products: RAP2A

Annotated activities:
1. activity of RAP2A [PMID 15953419]
   part of: regulation of postsynaptic membrane neurotransmitter receptor levels (occurs in Schaffer collateral - CA1 synapse) [PMID 15953419]